Glycine biosynthesis in Prochlorococcus marinus (strain MIT 9515)

Class: Amino-acid biosynthesis

Sub-pathway: glycine from L-serine
Step 1 of 1: Serine hydroxymethyltransferase, gene glyA (P9515_02911), UniProt A2BUN9, EC 2.1.2.1
  (6R)-5,10-methylene-5,6,7,8-tetrahydrofolate + glycine + H2O = (6S)-5,6,7,8-tetrahydrofolate + L-serine [RHEA:15481]
  Cofactors: pyridoxal 5'-phosphate
  Location: Cytoplasm
  Function: Catalyzes the reversible interconversion of serine and glycine with tetrahydrofolate (THF) serving as the one-carbon carrier. This reaction serves as the major source of one-carbon groups required for the biosynthesis of purines, thymidylate, methionine, and other important biomolecules. Also exhibits THF-independent aldolase activity toward beta-hydroxyamino acids, producing glycine and aldehydes, via a retro-aldol mechanism.
  Evidence for the pathway: by sequence model
